Curated chemical-gene interactions, Comparative Toxicogenomics Database
Organism: Oryctolagus cuniculus

Effects on cell and tissue processes:
- the compound affects Purkinje myocyte action potential, in Purkinje Cells (PMID 30153324)

Compound: 6-(4-(trifluoromethoxy)phenyl)-3-(trifluoromethyl)(1,2,4)triazolo(4,3-a)pyridine (MeSH C578456)
